wdr35 (ZFIN:ZDB-GENE-060810-148)
GO-CAM causal activity model. Organism: Danio rerio.

Annotated activities:
- wdr35 acts causally upstream of or within cilium assembly [PMID 27207957]